A KEGG ortholog group

Functional classification
* KEGG Orthology (KO) > Brite Hierarchies > Protein families: signaling and cellular processes > Transporters
* Transporters > Other transporters > Electrochemical potential-driven transporters

Name of this ortholog: niacin transporter
KEGG ortholog K16788
Symbol: niaX

Cross-references
* TC: 2.A.88.5

References
* ter Beek J et al. Quaternary structure and functional unit of energy coupling factor (ECF)-type transporters. J Biol Chem 286:5471-5 (2011) doi:10.1074/jbc.M110.199224
